SBML model, repository marinaEM/Hipathia_IFN1_Renin-Angiotensin_analysis: 946

Organism: Homo sapiens


Species
- NFKB1:NFKNIA_complex: symbol csa21; levels 0-1; GeneID 4790; Ensembl ENSG00000109320; hgnc NFKB1; hgnc 7794; UniProt P19838 NFKB1; refseq NM_003998; hgnc 7797; refseq NM_020529
- TRIM27/TRIM21_complex: symbol csa13; levels 0-1; fixed; hgnc 9975; hgnc 11312; hgnc TRIM27; Ensembl ENSG00000204713; EC 2.3.2.27; refseq NM_030950; GeneID 5987; UniProt P14373 TRIM27
- TAB2/TAB3/TAK1_complex: symbol csa10; levels 0-1; hgnc 6859; hgnc 30681; hgnc 17075; hgnc TAB2; Ensembl ENSG00000055208; UniProt Q9NYJ8 TAB2; GeneID 23118; refseq NM_001292034
- NEMO/IKKA/IKKB_complex: symbol csa12; levels 0-1; hgnc 5960; hgnc 5961; hgnc 1974; Ensembl ENSG00000269335; hgnc IKBKG; refseq NM_003639; GeneID 8517; UniProt Q9Y6K9 IKBKG
- Hops_space_Complex_complex: symbol csa2; levels 0-1; hgnc 14583; UniProt J9TC74; hgnc 5013; hgnc 20266; hgnc 24048; hgnc 20593; GeneID 23155; hgnc 29675
- P65/P015_complex: symbol csa7; levels 0-1; hgnc 9955; hgnc 7794; GeneID 4790; Ensembl ENSG00000109320; hgnc NFKB1; UniProt P19838 NFKB1; refseq NM_003998; Ensembl ENSG00000173039
- LPS/TNF_space_alpha/IL-1_complex: symbol csa3; levels 0-1; fixed; hgnc 5991; hgnc 6121; hgnc 11916; GeneID 7132; refseq NM_001065; Ensembl ENSG00000067182; UniProt P19438 TNFRSF1A; hgnc TNFRSF1A
- LPS/TLR4/MYD88_complex: symbol csa8; levels 0-1; hgnc 11850; hgnc 6121; hgnc 7562; refseq NM_138554; GeneID 7099; EC 3.2.2.6; UniProt O00206 TLR4; hgnc TLR4
- TRIM14/TRIM23_complex: symbol csa15; levels 0-1; fixed; hgnc 16283; hgnc 660; UniProt Q14142 TRIM14; hgnc TRIM14; Ensembl ENSG00000106785; GeneID 9830; refseq NM_014788; EC 2.3.2.27
- TRIM30a/TRIM38_complex: symbol csa11; levels 0-1; fixed; UniProt P15533 Trim30a; hgnc 10059; hgnc TRIM38; EC 2.3.2.27; GeneID 10475; Ensembl ENSG00000112343; refseq NM_006355; UniProt O00635 TRIM38
- IKBKG/IKBKB/CHUK_complex: symbol csa4; levels 0-1; hgnc 5960; hgnc 5961; hgnc 1974; Ensembl ENSG00000104365; EC 2.7.11.10; EC 2.7.11.1; hgnc IKBKB; UniProt O14920 IKBKB
- TLR7/8/9_complex: symbol csa17; levels 0-1; hgnc 15631; hgnc 15632; hgnc 15633; UniProt Q9NYK1 TLR7; refseq NM_016562; hgnc TLR7; Ensembl ENSG00000196664; GeneID 51284
- TRIM22: symbol sa56; levels 0-1; fixed; EC 2.3.2.27; hgnc 16379; UniProt Q8IYM9 TRIM22; Ensembl ENSG00000132274; refseq NM_006074; GeneID 10346; hgnc TRIM22
- BTRC: symbol sa137; levels 0-1; Ensembl ENSG00000166167; UniProt Q9Y297 BTRC; hgnc 1144; hgnc BTRC; GeneID 8945; refseq NM_033637
- TRIM9: symbol sa74; levels 0-1; fixed; hgnc 16288; EC 2.3.2.27; Ensembl ENSG00000100505; GeneID 114088; UniProt Q9C026 TRIM9; hgnc TRIM9; refseq NM_015163
- TRAF3: symbol sa116; levels 0-1; hgnc TRAF3; Ensembl ENSG00000131323; EC 2.3.2.27; GeneID 7187; refseq NM_145725; UniProt Q13114 TRAF3; hgnc 12033
- TRIM29: symbol sa67; levels 0-1; fixed; GeneID 23650; hgnc TRIM29; refseq NM_012101; UniProt Q14134 TRIM29; Ensembl ENSG00000137699; hgnc 17274
- TICAM1: symbol sa94; levels 0-1; hgnc TICAM1; UniProt Q8IUC6 TICAM1; Ensembl ENSG00000127666; hgnc 18348; refseq NM_014261; GeneID 148022
- TRIM23: symbol sa70; levels 0-1; fixed; EC 2.3.2.27; UniProt P36406 TRIM23; Ensembl ENSG00000113595; hgnc TRIM23; hgnc 660; GeneID 373; refseq NM_001656
- TRIM59: symbol sa3; levels 0-1; hgnc TRIM59; UniProt Q8IWR1 TRIM59; Ensembl ENSG00000213186; hgnc 30834; GeneID 286827; refseq NM_173084
- E: symbol sa90; levels 0-1; fixed; UniProt E
- IFNB1: symbol sa88; levels 0-1; Ensembl ENSG00000171855; hgnc IFNB1; hgnc 5434; UniProt P01574 IFNB1; refseq NM_002176; GeneID 3456
- TRIM38: symbol sa52; levels 0-1; fixed; hgnc TRIM38; EC 2.3.2.27; GeneID 10475; Ensembl ENSG00000112343; refseq NM_006355; hgnc 10059; UniProt O00635 TRIM38
- IL1b: symbol sa92; levels 0-1; hgnc 5992; hgnc IL1B; UniProt P01584 IL1B; refseq NM_000576; GeneID 3553; Ensembl ENSG00000125538
- Orf3a: symbol sa1; levels 0-1; fixed; UniProt P0DTC3; GeneID 43740569
- MYD88: symbol sa49; levels 0-1; GeneID 4615; Ensembl ENSG00000172936; UniProt Q99836 MYD88; hgnc MYD88; hgnc 7562; refseq NM_002468
- TRAF6: symbol sa38; levels 0-1; EC 2.3.2.27; GeneID 7189; Ensembl ENSG00000175104; UniProt Q9Y4K3 TRAF6; hgnc 12036; refseq NM_145803; hgnc TRAF6
- S: symbol sa34; levels 0-1; UniProt P0DTC2 S; GeneID 43740568; hgnc S
- ORF8b: symbol sa132; levels 0-1; fixed
- PYCARD_ubiquitinated_ubiquitinated_ubiquitinated: symbol sa14; levels 0-1; GeneID 29108; refseq NM_013258; hgnc PYCARD; Ensembl ENSG00000103490; hgnc 16608; UniProt Q9ULZ3 PYCARD
- TLR4: symbol sa142; levels 0-1; fixed; refseq NM_138554; GeneID 7099; EC 3.2.2.6; hgnc 11850; UniProt O00206 TLR4; hgnc TLR4; Ensembl ENSG00000136869
- IRF6: symbol sa141; levels 0-1; fixed; UniProt O14896 IRF6; refseq NM_006147; Ensembl ENSG00000117595; hgnc 6121; GeneID 3664; hgnc IRF6
- ssRNA_rna: symbol sa42; levels 0-1; fixed
- CASP1: symbol sa25; levels 0-1; GeneID 834; EC 3.4.22.36; hgnc 1499; Ensembl ENSG00000137752; UniProt P29466 CASP1; hgnc CASP1; refseq NM_033292
- TLR3: symbol sa93; levels 0-1; UniProt O15455 TLR3; Ensembl ENSG00000164342; refseq NM_003265; GeneID 7098; hgnc TLR3; hgnc 11849
- CACTIN: symbol sa138; levels 0-1; hgnc CACTIN; UniProt Q8WUQ7 CACTIN; Ensembl ENSG00000105298; refseq NM_001080543; hgnc 29938; GeneID 58509
- TRIM39: symbol sa76; levels 0-1; refseq NM_172016; hgnc TRIM39; EC 2.3.2.27; GeneID 56658; hgnc 10065; UniProt Q9HCM9 TRIM39; Ensembl ENSG00000204599
- NLRP3: symbol sa10; levels 0-1; hgnc 16400; refseq NM_004895; UniProt Q96P20 NLRP3; Ensembl ENSG00000162711; hgnc NLRP3; GeneID 114548
- NFKBIA_phosphorylated_ubiquitinated_ubiquitinated_ubiquitinated: symbol sa65; levels 0-1; hgnc 7797; refseq NM_020529; Ensembl ENSG00000100906; UniProt P25963 NFKBIA; GeneID 4792; hgnc NFKBIA
- NFKB1: symbol sa81; levels 0-1; fixed; GeneID 4790; Ensembl ENSG00000109320; hgnc NFKB1; hgnc 7794; UniProt P19838 NFKB1; refseq NM_003998
- SERPINF2: symbol sa87; levels 0-1; UniProt P08697 SERPINF2; Ensembl ENSG00000167711; GeneID 5345; hgnc 9075; refseq NM_000934; hgnc SERPINF2
- double-stranded_space_RNA_rna: symbol sa41; levels 0-1; fixed

Logical rules
- NFKB1:NFKNIA_complex: level 1 if sa81 = 1 and sa65 = 1 and sa138 = 0; otherwise 0
   inputs: NFKB1 (activates), NFKBIA_phosphorylated_ubiquitinated_ubiquitinated_ubiquitinated (activates), CACTIN (inhibits)
   PMID 26999213
- TAB2/TAB3/TAK1_complex: level 1 if sa38 = 1 and csa11 = 0; otherwise 0
   inputs: TRIM30a/TRIM38_complex (inhibits), TRAF6 (activates)
   PMID 18345001, PMID 25172371, PMID 23758787
   TRAF6 PMID:23758787 TRIM 38PMID:25172371 TRIM30a PMID:18345001
- NEMO/IKKA/IKKB_complex: level 1 if (csa10 = 1 or csa15 = 1) and sa56 = 0 and sa67 = 0 and csa13 = 0; otherwise 0
   inputs: TAB2/TAB3/TAK1_complex (activates), TRIM22 (inhibits), TRIM29 (inhibits), TRIM14/TRIM23_complex (activates), TRIM27/TRIM21_complex (inhibits)
   PMID 27695001, PMID 26358190, PMID 23408607, PMID 23758787, PMID 24379373, PMID 20724660
   TRIM22 PMID 23408607 TRIM27 PMID:26358190 TRIM21 PMID:23222971 TRIM29 PMID:27695001 TRIM14 PMID:24379373 TRIM23 PMID:20724660
- Hops_space_Complex_complex: level 1 if sa1 = 1; otherwise 0
   inputs: Orf3a (activates)
   PMID 15316659, PMID 17715238, PMID 25375324, PMID 19590927
   VPS11 PMID:25375324 VPS39 PMID:25375324 ARL6IP6 PMID:15316659 HMOX1 PMID:19590927
- P65/P015_complex: level 1 if csa4 = 1 and sa90 = 1 or csa4 = 1 or sa1 = 1 or sa116 = 1; otherwise 0
   inputs: IKBKG/IKBKB/CHUK_complex (activates), E (activates), Orf3a (activates), TRAF3 (activates)
   PMID 32172672, PMID 31034780, PMID 32172672
- LPS/TLR4/MYD88_complex: level 1 if sa142 = 1 and sa141 = 1 and sa49 = 1; otherwise 0
   inputs: TLR4 (activates), IRF6 (activates), MYD88 (activates)
   PMID 28829373
- IKBKG/IKBKB/CHUK_complex: level 1 if csa3 = 1; otherwise 0
   inputs: LPS/TNF_space_alpha/IL-1_complex (activates)
   PMID 32172672
- TLR7/8/9_complex: level 1 if sa42 = 1; otherwise 0
   inputs: ssRNA_rna (activates)
   PMID 21782231
- BTRC: level 1 if sa137 = 1 and sa74 = 0; otherwise 0
   inputs: BTRC (activates), TRIM9 (inhibits)
   PMID 21135871
- TRAF3: level 1 if sa116 = 1 and sa94 = 1; otherwise 0
   inputs: TRAF3 (activates), TICAM1 (activates)
   PMID 28829373
- TICAM1: level 1 if sa94 = 1 and sa93 = 1 and sa52 = 0; otherwise 0
   inputs: TICAM1 (activates), TLR3 (activates), TRIM38 (inhibits)
   PMID 22539786, PMID 23758787
   TLR3 PMID:23758787 TRIM38 PMID:22539786
- TRIM59: level 1 if sa3 = 1 and sa1 = 1; otherwise 0
   inputs: TRIM59 (activates), Orf3a (activates)
   PMID 28829373
   https://www.biorxiv.org/content/10.1101/2020.03.22.002386v3 A SARS-CoV-2-Human Protein-Protein Interaction Map Reveals Drug Targets and Potential DrugRepurposing
- IFNB1: level 1 if sa88 = 1 and sa87 = 1; otherwise 0
   inputs: IFNB1 (activates), SERPINF2 (activates)
   PMID 17706453
- IL1b: level 1 if (sa25 = 1 or sa90 = 1 or csa7 = 1) and sa92 = 1 or csa7 = 1; otherwise 0
   inputs: IL1b (activates), CASP1 (activates), E (activates), P65/P015_complex (activates)
   PMID 31034780, PMID 32172672
- MYD88: level 1 if csa17 = 1 or sa49 = 1 and sa3 = 0; otherwise 0
   inputs: TLR7/8/9_complex (activates), MYD88 (activates), TRIM59 (inhibits)
   PMID 15361868, PMID 22588174
- TRAF6: level 1 if (sa49 = 1 or sa70 = 1) and sa38 = 1 and sa52 = 0 or sa38 = 1 and csa8 = 1; otherwise 0
   inputs: TRAF6 (activates), MYD88 (activates), TRIM38 (inhibits), TRIM23 (activates), LPS/TLR4/MYD88_complex (activates)
   PMID 15361868, PMID 22539786, PMID 20724660, PMID 23758787
   TRAF6 PMID:20724660 TRIM 38 PMID: 22539786 TRIM 23 PMID: 20724660 TRIM59 inhibition PMID 22588174
- S: level 1 if sa1 = 1; otherwise 0
   inputs: Orf3a (activates)
   PMID 32172672
- PYCARD_ubiquitinated_ubiquitinated_ubiquitinated: level 1 if sa1 = 1 or sa116 = 1; otherwise 0
   inputs: Orf3a (activates), TRAF3 (activates)
   PMID 32172672
- CASP1: level 1 if sa14 = 1 and sa10 = 1 and sa25 = 1; otherwise 0
   inputs: PYCARD_ubiquitinated_ubiquitinated_ubiquitinated (activates), NLRP3 (activates), CASP1 (activates)
   PMID 31034780
- TLR3: level 1 if sa41 = 1; otherwise 0
   inputs: double-stranded_space_RNA_rna (activates)
   PMID 23758787
- CACTIN: level 1 if sa138 = 1 and sa76 = 1; otherwise 0
   inputs: CACTIN (activates), TRIM39 (activates)
   PMID 26999213
- TRIM39: level 1 if sa76 = 1; otherwise 0
   inputs: TRIM39 (activates)
   PMID 26999213
- NLRP3: level 1 if sa132 = 1; otherwise 0
   inputs: ORF8b (activates)
   PMID 31231549
- NFKBIA_phosphorylated_ubiquitinated_ubiquitinated_ubiquitinated: level 1 if csa12 = 1 or sa137 = 1; otherwise 0
   inputs: NEMO/IKKA/IKKB_complex (activates), BTRC (activates)
   PMID 21135871
- SERPINF2: level 1 if csa10 = 1; otherwise 0
   inputs: TAB2/TAB3/TAK1_complex (activates)
   PMID 17706453